An enzyme class
Reactions measured:
- ATP + Reduced glutathione + Glutathionylspermidine <-> ADP + Phosphate + Reduced trypanothione
- ATP + Reduced glutathione + Spermidine <-> ADP + Phosphate + Glutathionylspermidine
- Reduced glutathione + Enzyme-Glutathione-Phosphate-Spermidine complex <-> Enzyme-Glutathione-Phosphate-Spermidine-Glutathione-complex
- Reduced trypanothione + Enzyme-Glutathione-Phosphate-Spermidine complex <-> Enzyme-Glutathione-Phosphate-Spermidine-Trypanothione complex
- ADP <-> pool
- Spermidine <-> Enzyme-Spermidine complex
- ATP + Enzyme-Glutathione-Glutathionylspermidine complex <-> Enzyme-ATP-Glutathione-Glutathionylspermidine complex
- Enzyme-ATP-Glutathione-Glutathionylspermidine complex <-> ADP + Enzyme-Glutathione-Phosphate-Glutathionylspermidine complex
- Reduced glutathione + Enzyme-ATP-Glutathionylspermidine complex <-> Enzyme-ATP-Glutathione-Glutathionylspermidine complex
- Reduced glutathione + Enzyme-Glutathionylspermidine complex <-> Enzyme-Glutathione-Glutathionylspermidine complex
- Reduced glutathione + Enzyme-Glutathione-Phosphate-Glutathionylspermidine complex <-> Enzyme-Glutathione-Phosphate-Glutathionylspermidine-Glutathione complex
- Reduced trypanothione + Enzyme-Glutathione-Phosphate-Glutathionylspermidine complex <-> Enzyme-Glutathione-Phosphate-Glutathionylspermidine-Trypanothione complex
- Enzyme-Glutathione-Phosphate-Glutathionylspermidine complex <-> Enzyme-Trypanothione complex
- Enzyme-Trypanothione complex <-> Reduced trypanothione
- ATP + Enzyme-Glutathione-Spermidine complex <-> Enzyme-ATP-Glutathione-Spermidine complex
- Reduced glutathione + Enzyme-Spermidine complex <-> Enzyme-Glutathione-Spermidine complex
- Reduced glutathione + Enzyme-ATP-Spermidine complex <-> Enzyme-ATP-Glutathione-Spermidine complex
- ATP + Enzyme-Spermidine complex <-> Enzyme-ATP-Spermidine complex
- Enzyme-ATP-Glutathione-Spermidine complex <-> ADP + Enzyme-Glutathione-Phosphate-Spermidine complex
- Spermidine + Enzyme-ATP-Glutathione complex <-> Enzyme-ATP-Glutathione-Spermidine complex
- Spermidine + Enzyme-Glutathione complex <-> Enzyme-Glutathione-Spermidine complex
- Spermidine + Enzyme-ATP complex <-> Enzyme-ATP-Spermidine complex
- Enzyme-Glutathionylspermidine complex <-> Glutathionylspermidine
- Enzyme-Glutathione-Phosphate-Spermidine complex <-> Enzyme-Glutathionylspermidine complex
- ATP + TryS <-> Enzyme-ATP complex
- Reduced glutathione + Enzyme-ATP complex <-> Enzyme-ATP-Glutathione complex
- Reduced glutathione <-> Enzyme-Glutathione complex
- ATP + Enzyme-Glutathione complex <-> Enzyme-ATP-Glutathione complex
- Glutathionylspermidine + Enzyme-ATP-Glutathione complex <-> Enzyme-ATP-Glutathione-Glutathionylspermidine complex
- Glutathionylspermidine + Enzyme-ATP complex <-> Enzyme-ATP-Glutathionylspermidine complex
- Glutathionylspermidine + Enzyme-Glutathione complex <-> Enzyme-Glutathione-Glutathionylspermidine complex
- ATP + Enzyme-Glutathionylspermidine complex <-> Enzyme-ATP-Glutathionylspermidine complex

EC 6.3.1.9, trypanothione synthase (SABIO-RK enzyme)
Other names: glutathionylspermidine:glutathione ligase (ADP-forming)
Class: Ligases > Forming carbon-nitrogen bonds > Acid-D-ammonia (or amine) ligases (amide synthases)